Candidate Homo sapiens genes, from OCR of the figure and alias matching: MSC, CXCR4, CXCL12, CGAS, ARG1

Caption: The engineering CXCL12 biomimetic decoy-integrated versatile immunosuppressive nanoparticle (VIN) for the management of overactivated brain immune microenvironment. The shell of the VIN serves two key functions, namely, enhancing the homing of the nanoparticles to cerebral ischemic lesions and effectively adsorbing and neutralizing CXCL12. In that way, infiltration of peripheral neutrophils and mononuclear macrophages is blocked. Additionally, the VIN is loaded with A151, which can inhibit the cGAS–STING pathway. This inhibition leads to the polarization of microglia towards an anti-inflammatory M2-like phenotype. As a result, the VIN demonstrates remarkable therapeutic effects in terms of reducing mortality rates, minimizing infarct volume, and protecting the neurogenic functions of neurons. Reprinted from Shi et al. (2022), with permission from Wiley [79]
Paper: Cell Membrane-Derived Nanovehicles for Targeted Therapy of Ischemic Stroke: From Construction to Application. Cui Hao, et al. Pharmaceutics. 2024 Jan;16(1). PMC10819970, F8
Pathway figure: Engineering CXCL12 biomimetic decoy-integrated versatile immunosuppressive nanoparticle (VIN) for the management of overactivated brain immune microenvironment
